# yonP to yonN operon

Organism: Bacillus subtilis 168
Source: SubtiWiki

Genes in order:
1. yonP (BSU_21030): unknown
2. yonO (BSU_21040): SP beta RNA polymerase
3. yonN (BSU_21050): DNA-binding protein HU 2
